ATP + GMP = ADP + GDP ( Purine nucleotides and Nucleosides metabolism )

Organism: Homo sapiens
Source: INOH (Pathway Commons 12) MI0030896

Steps:

Step 1. Phosphorylation
ADP + GDP <=> GMP + ATP
Compartment: cell
Catalyst: GUK1
Where:
  GMP = guanosine 5'-monophosphate
Follows, from another pathway: GMP + Pyrophosphate = Guanine + D-5-Phospho-ribosyl 1-diphosphate ( Purine nucleotides and Nucleosides metabolism ); ATP + GDP = ADP + GTP ( Purine nucleotides and Nucleosides metabolism )

Members (1): GUK1